ion channel activity enabled by glra1 (D.rerio)
Organism: Danio rerio
Type: Gene Ontology causal activity model

Activities:
1. glycine binding, enabled by glra1 [PMID 33617876]

2. ligand-gated monoatomic ion channel activity, enabled by glra1 [PMID 33617876]

Gene products: glra1